Organism: Corynebacterium diphtheriae (strain ATCC 700971 / NCTC 13129 / Biotype gravis)

Sub-pathway: (S)-dihydroorotate from bicarbonate
Step 1 of 3: Carbamoyl phosphate synthase small chain, gene carA (DIP1332), UniProt Q6NH15, EC 6.3.5.5
  hydrogencarbonate + L-glutamine + 2 ATP + H2O = carbamoyl phosphate + L-glutamate + 2 ADP + phosphate + 2 H(+) [RHEA:18633]
  L-glutamine + H2O = L-glutamate + NH4(+) [RHEA:15889]
  Evidence for the pathway: by sequence model
Step 2 of 3: Aspartate carbamoyltransferase catalytic subunit, gene pyrB (DIP1334), UniProt Q6NH13, EC 2.1.3.2
  carbamoyl phosphate + L-aspartate = N-carbamoyl-L-aspartate + phosphate + H(+) [RHEA:20013]
  Evidence for the pathway: by sequence model

Sub-pathway: orotate from (S)-dihydroorotate (quinone route)
Step 1 of 1: Dihydroorotate dehydrogenase (quinone), gene pyrD (DIP1264), UniProt Q6NH79, EC 1.3.5.2
  (S)-dihydroorotate + a quinone = orotate + a quinol [RHEA:30187]
  Cofactors: FMN
  Location: Cell membrane; Peripheral membrane protein
  Evidence for the pathway: by sequence model

Pathway: UMP biosynthesis via de novo pathway (pyrimidine metabolism) in Corynebacterium diphtheriae (strain ATCC 700971 / NCTC 13129 / Biotype gravis).
